Pathway figure: SMN control of RNP assembly: from post-transcriptional gene regulation to motor neuron disease
Paper: SMN control of RNP assembly: from post-transcriptional gene regulation to motor neuron disease. Darrick K. Li, et al. Semin Cell Dev Biol. ;0:22-29. PMC4110182, Figure 1
Automatic matches of the figure's words to Homo sapiens gene names (unchecked): GEMIN4, GEMIN6, GEMIN8, GEMIN7, GEMIN5, GEMIN2, LSM5, LSM6, LSM8, LSM7, LSM3, LSM4, LSM2, LSM1, HNRNPR

Caption: The SMN complex—depicted with known integral subunits according to []—and the protein and RNA components of each of its proposed RNP targets are shown above the RNA pathway in which they function. Solid arrows indicate connections that are established both molecularly and functionally.
